MNXR198098: reaction in the MetaNetX namespace

Reaction: a proteinogenic amino acid + C-terminal proteinogenic amino-acid residue = an aminopeptidase substrate + H2O
Not balanced or not checked.
Compounds:
- a proteinogenic amino acid (MNXM1075; metacycM:Amino-Acids-20), C2H4NO2*, charge 0, SMILES [*][C@H]([NH3+])C(=O)[O-]
- C-terminal proteinogenic amino-acid residue (MNXM729060; chebi:90782), C2H2NO2*2, charge -1, SMILES [*]N[C@@H]([*])C(=O)[O-]
- an aminopeptidase substrate (MNXM743789; metacycM:Aminopeptidase-Substrates), C4H6N2O2*3, charge 1, SMILES [*]C(=O)[C@H]([*])NC(=O)[C@H]([*])[NH3+]
- H2O (WATER; mnx:WATER), H2O, charge 0, SMILES [H]O[H]
EC numbers: 3.4.11

The same reaction in each source database:
- MetaCyc RXN0-5051: an exoaminopeptidase substrate + H2O => a peptide + a proteinogenic amino acid + 2 H+
